Thiamine diphosphate biosynthesis in Streptococcus pneumoniae (strain CGSP14)

Class: Cofactor biosynthesis

Member: Probable tRNA sulfurtransferase, gene thiI (SPCG_0830), UniProt B2IP11, EC 2.8.1.4
  [ThiI sulfur-carrier protein]-S-sulfanyl-L-cysteine + a uridine in tRNA + 2 reduced [2Fe-2S]-[ferredoxin] + ATP + H(+) = [ThiI sulfur-carrier protein]-L-cysteine + a 4-thiouridine in tRNA + 2 oxidized [2Fe-2S]-[ferredoxin] + AMP + diphosphate [RHEA:24176]
  [ThiS sulfur-carrier protein]-C-terminal Gly-Gly-AMP + S-sulfanyl-L-cysteinyl-[cysteine desulfurase] + AH2 = [ThiS sulfur-carrier protein]-C-terminal-Gly-aminoethanethioate + L-cysteinyl-[cysteine desulfurase] + A + AMP + 2 H(+) [RHEA:43340]
  Location: Cytoplasm
  Function: Catalyzes the ATP-dependent transfer of a sulfur to tRNA to produce 4-thiouridine in position 8 of tRNAs, which functions as a near-UV photosensor. Also catalyzes the transfer of sulfur to the sulfur carrier protein ThiS, forming ThiS-thiocarboxylate. This is a step in the synthesis of thiazole, in the thiamine biosynthesis pathway. The sulfur is donated as persulfide by IscS.
  Evidence for the pathway: by sequence model

Sub-pathway: 4-methyl-5-(2-phosphoethyl)-thiazole from 5-(2-hydroxyethyl)-4-methylthiazole
Step 1 of 1: Hydroxyethylthiazole kinase 1, gene thiM1 (SPCG_0666), UniProt B2IN99, EC 2.7.1.50
  5-(2-hydroxyethyl)-4-methylthiazole + ATP = 4-methyl-5-(2-phosphooxyethyl)-thiazole + ADP + H(+) [RHEA:24212]
  Cofactors: Mg(2+)
  Evidence for the pathway: by sequence model
Step 1 of 1: Hydroxyethylthiazole kinase 2, gene thiM2 (SPCG_0673), UniProt B2INA6, EC 2.7.1.50
  5-(2-hydroxyethyl)-4-methylthiazole + ATP = 4-methyl-5-(2-phosphooxyethyl)-thiazole + ADP + H(+) [RHEA:24212]
  Cofactors: Mg(2+)
  Function: Catalyzes the phosphorylation of the hydroxyl group of 4-methyl-5-beta-hydroxyethylthiazole (THZ).
  Evidence for the pathway: by sequence model
